Limit dextrin
KEGG compound C02049
Also called: alpha- and beta-Limit dextrin

Pathways:
- Carbohydrate digestion and absorption (map04973)

Cross-references:
- PubChem: 5138
